b4galt6, UDP-Gal:betaGlcNAc beta 1,4- galactosyltransferase, polypeptide 6 (Danio rerio)

Lipid-related gene in the LIPID MAPS Proteome Database (LMP011693). Gene ID 393912. UniProt Q802Y5.

Synonyms: zgc:55730
GO function: UDP-galactose:glucosylceramide beta-1,4-galactosyltransferase activity (IMP)
GO process: carbohydrate metabolic process (IEA); glycosphingolipid metabolic process (IMP)
Domains: Beta-1,4-galactosyltransferase; Galactosyltransferase, C-terminal; Galactosyltransferase, N-terminal; Nucleotide-diphospho-sugar transferases